Pathway figure: Metabolic pathways of glycolysis and pentose phosphate pathway (PPP) of oral keratinocytes (a) and oral fibroblasts (b) in hypoxic culture (n = 6)
Paper: Metabolomic Alteration of Oral Keratinocytes and Fibroblasts in Hypoxia. Hiroko Kato, et al. J Clin Med. 2021 Mar;10(6):1156. PMC8001958, F3

Caption: Metabolic pathways of glycolysis and pentose phosphate pathway (PPP) of oral keratinocytes (a) and oral fibroblasts (b) in hypoxic culture (n = 6). Quantified metabolite concentrations are shown as bars; ambient oxygen cultured (blue), 2% O2 for 24 h, 2% O2 for 72 h, 0.5% O2 for 24 h, and 0.5% O2 for 72 h from the left, respectively. p-values were calculated using Student’s t-test (two-tailed, unequal variance). * p 0.05 was shown for comparison between each data with data for 20% oxygen.
